Relations of Homo sapiens GCAT in KEGG, through Pathway Commons
Pathway Commons derived these pairs by rule from the database's reactions. Any PMIDs belong to those reactions, and may not test the pair.

GCAT catalyses a step that follows the step catalysed by AANAT; ACAA1 [PMID 6766863, 11330072]; ACAA2 [PMID 3536927, 4721607, 7649996, 7775433, 7923814, 8241273 and 13 more]; ACACA; ACAT1 [PMID 676035, 3536927, 5725512, 10712613, 17371050, 20167786 and 1 more]; ACOT12; ACOT2 [PMID 3536927, 9153233, 10092594, 10578051, 10712613, 10817395 and 11 more]; ACOT4; ACSL4 [PMID 9784915, 10479480, 10675551, 10712613, 11707336]; ACSM5; ACSS2 [PMID 10843999]; AKR1B10; ALDH6A1 [PMID 1527093, 6418146, 10712613, 10947204]; ANPEP; ASAH1; ATIC; AWAT2; BAAT; CERS1; CES5A; CHAT; COASY; CPT1A; CPT1B; CPT1C.
GCAT catalyses a step that follows the step catalysed by CPT2 [PMID 10712613]; DLAT; DLST [PMID 1542694, 2263504]; ELOVL6; GART; GLDC [PMID 2263504, 10712613, 15355973]; GNPAT; GNPNAT1; GPAT3; GSS; HGSNAT; HIBCH [PMID 3536927, 8824301, 10712613]; JMJD7-PLA2G4B; LAP3; LPCAT2; LPCAT3; LPCAT4; LPGAT1; MBOAT1; MBOAT7; NAGS [PMID 3536927, 7126172, 8898873, 10712613, 12459178, 12594532 and 1 more]; NAT1; NAT2; OGDH [PMID 1542694, 2263504]; OGDHL.
GCAT catalyses a step that follows the step catalysed by PAFAH2; PDHB [PMID 10712613, 12372595, 16436377]; PIGW; PLA2G10; PLA2G12A; PLA2G12B; PLA2G1B; PLA2G2A; PLA2G2C; PLA2G2D; PLA2G2E; PLA2G2F; PLA2G3; PLA2G4A; PLA2G4B; PLA2G4E; PLA2G5; PLA2G6; PLB1; PPT1; SAT2; SCP2 [PMID 10706581, 10712613]; SLC27A5; SOAT1; SPTLC1.
GCAT catalyses a step that follows the step catalysed by SUCLA2 [PMID 2263504, 3536927, 9765290, 9765291, 10712613, 10727444 and 5 more]; SUCLG1 [PMID 2263504, 3536927, 9765290, 9765291, 10712613, 10727444 and 6 more]; SUCLG2 [PMID 2263504, 3536927, 9765290, 9765291, 10712613, 10727444 and 5 more]; TAFAZZIN.
GCAT catalyses a step that precedes the step catalysed by AACS; AANAT; AASDHPPT; ACAA1 [PMID 6766863, 11330072]; ACAA2 [PMID 2263504, 3536927, 4721607, 7649996, 7775433, 7923814 and 14 more]; ACACA; ACAT1 [PMID 676035, 2263504, 3536927, 5725512, 10712613, 17371050 and 2 more]; ACOT12; ACOT2 [PMID 2263504, 9153233, 10092594, 10578051, 10712613, 10817395 and 6 more]; ACSL4 [PMID 2263504, 9784915, 10479480, 10675551, 10712613, 11707336]; ACSM5; ACSS2 [PMID 10843999]; AKR1B10; ALDH6A1 [PMID 1527093, 2263504, 6418146, 10712613, 10947204]; ANPEP; ASAH1; ATIC; AWAT2; BAAT; CERS1; CES5A; CHAT; COASY; CPT1A [PMID 9691089]; CPT1B [PMID 9344464].
GCAT catalyses a step that precedes the step catalysed by CPT1C; CPT2 [PMID 1528846, 1988962, 2263504, 10712613, 11274214]; DLAT; DLST [PMID 1542694, 2263504, 10712613]; ELOVL6; GARS1 [PMID 3536927, 10712613, 12690580]; GART; GNPNAT1; GPAT3; GSS; HGSNAT; HIBCH; JMJD7-PLA2G4B; LAP3; LPCAT2; LPCAT4; NAGS [PMID 2263504, 3536927, 7126172, 8898873, 10712613, 12459178 and 2 more]; NAT1; NAT2; OGDH [PMID 1542694, 2263504, 10712613]; OGDHL; PAFAH2; PDHB [PMID 2263504, 10712613, 12372595, 16436377]; PIGW; PLA2G10.
GCAT catalyses a step that precedes the step catalysed by PLA2G12A; PLA2G12B; PLA2G1B; PLA2G2A; PLA2G2C; PLA2G2D; PLA2G2E; PLA2G2F; PLA2G3; PLA2G4A; PLA2G4B; PLA2G4E; PLA2G5; PLA2G6; PLB1; PPT1; SAT2; SCP2 [PMID 2263504, 10706581, 10712613]; SLC27A5; SOAT1; SPTLC1; SUCLA2 [PMID 2263504, 9765291, 10712613, 13783048]; SUCLG1 [PMID 2263504, 9765291, 10712613, 13783048]; SUCLG2 [PMID 2263504, 9765291, 10712613, 13783048].